An enzyme

Reaction
ATP + L-carnitine + CoA = AMP + diphosphate + L-carnitinyl-CoA

Reactions in KEGG
ATP + L-Carnitine + CoA <=> AMP + Diphosphate + L-Carnitinyl-CoA (R11632)

Substrates
ATP; L-carnitine; CoA

Products
AMP; diphosphate; L-carnitinyl-CoA

The enzyme described above: carnitine---CoA ligase
EC 6.2.1.48
Class: Ligases > Forming carbon-sulfur bonds > Acid-thiol ligases
Systematic name: L-carnitine:CoA ligase (AMP-forming)
Also called: caiC (gene name)

Comment
The enzyme, originally characterized from the bacterium Escherichia coli, can catalyse the transfer of CoA to L-carnitine, crotonobetaine and gamma-butyrobetaine. In vitro the enzyme also exhibits the activity of EC 2.8.3.21, L-carnitine CoA-transferase.

Orthologs
carnitine-CoA ligase (caiC, K02182): E. coli caiC

History
EC 6.2.1.48 created 2017

References
Eichler K et al. Molecular characterization of the cai operon necessary for carnitine metabolism in Escherichia coli. Mol Microbiol 13:775-86 (1994) PMID:7815937
Bernal V et al. Role of betaine:CoA ligase (CaiC) in the activation of betaines and the transfer  of coenzyme A in Escherichia coli. J Appl Microbiol 105:42-50 (2008) PMID:18266698
